LPA (Homo sapiens): relations recorded in Comparative Toxicogenomics Database
Gene-to-gene relations here were derived automatically, often by joining two papers through a shared chemical. They need not mean that one gene acts on the other.

LPA controls expression of PLAT; SERPINE1.
LPA is affected by 2,6-di-tert-butyl-4-methylphenol [PMID 10856522]; CGP 52608 [PMID 28238834]; Copper [PMID 11681624]; N(alpha)-methyl-L-tryptophan [PMID 31054353]; Niacin [PMID 12099974, 12200755, 12633795, 12685616, 15159270, 17319473 and 1 more]; Nicotinic acid [PMID 12099974, 12200755, 12633795, 12685616, 15159270, 17319473 and 1 more]; acetylsalicylic acid [PMID 12194922, 17845920]; aflatoxin B1 [PMID 27153756]; aminoguanidine [PMID 10856522]; benzo[a]pyrene [PMID 27901495]; carbon disulfide [PMID 12712689]; copper(II) sulfate [PMID 19549813]; disodium selenite [PMID 18175754]; fonofos [PMID 22847954]; formaldehyde [PMID 27905399]; hydroxyl [PMID 11681624]; lovastatin [PMID 12633795, 17319473]; obeticholic acid [PMID 27939613]; parathion [PMID 22847954]; simvastatin [PMID 18471454]; superoxide [PMID 11681624]; terbufos [PMID 22847954].
LPA is in a complex with RORA.